MNXR178486: RXN0-6462.c

Reaction: ATP + G6318-MONOMER = ADP + MONOMER0-4178
Not balanced or not checked.
Compounds:
- ATP (MNXM3; chebi:30616), C10H12N5O13P3, charge -4, SMILES NC1=NC=NC2=C1N=CN2[C@@H]1O[C@H](COP(=O)([O-])OP(=O)([O-])OP(=O)([O-])[O-])[C@@H](O)[C@H]1O
- G6318-MONOMER (MNXM521722; seedM:cpd29266)
- ADP (MNXM40333; chebi:456216), C10H12N5O10P2, charge -3, SMILES NC1=NC=NC2=C1N=CN2[C@@H]1O[C@H](COP(=O)([O-])OP(=O)([O-])[O-])[C@@H](O)[C@H]1O
- MONOMER0-4178 (MNXM570883; seedM:cpd29386)

The same reaction in each source database:
- ModelSEED rxn28748 (RXN0-6462.c): ATP + G6318-MONOMER = ADP + MONOMER0-4178
